Pathway figure: Proposed model describing the signaling cascades leading to HAECs cytoskeleton remodeling following either thrombin stimulation or HLA class I ligation
Paper: HLA class I-mediated stress fiber formation requires ERK1/2 activation in the absence of an increase in intracellular Ca2+ in human aortic endothelial cells. Mary E. Ziegler, et al. Am J Physiol Cell Physiol. 2012 Oct 15;303(8):C872-C882. PMC3469712, Fig. 6

Caption: Proposed model describing the signaling cascades leading to HAECs cytoskeleton remodeling following either thrombin stimulation or HLA class I ligation. Thrombin stimulation at 1 U/ml signals through PAR1 and activates G12/13 to induce RhoGTP and ROK. ROK activation leads to MLCP phosphorylation, which results in its inactivation. In addition, thrombin at 1 U/ml utilizes Gαq to induce an [Ca2+]i increase, which promotes MLCK phosphorylation. Both of these pathways, activated by thrombin (1 U/ml), culminate in MLC phosphorylation (Thr18/Ser19) and stress fiber formation. When the dose is lowered, thrombin (1 mU/ml) utilizes PAR1 and activates, primarily, G12/13 to induce ROK. Low-dose thrombin depends on ERK1/2 activation and we forecast that this may occur via the Gβγ subunit, which activates Rac to induce PAK, MEK, and ERK1/2 phosphorylation (Thr202/Tyr204) and then promotes MLCK activation. Thrombin (1 mU/ml) utilizes these two G-protein pathways to activate MLC and induce stress fiber formation. HLA class I ligation mimics a pattern comparable to thrombin at 1 mU/ml, but does not occur via PAR1. Thus we postulate that HLA class I ligation induces the translocation of mTORC2 and inactive ERK1/2 to the plasma membrane. Rac is then activated to induce PAK and MEK activation induces ERK1/2 (Thr202/Tyr204) where it is released from mTORC2 at the membrane. Phospho-ERK1/2 activates one pathway to induce RhoGTP and ROK signaling and another pathway, which promotes the induction of MLCK. Together, these two ERK1/2-mediated signaling cascades elicit stress fiber formation following class I ligation.
